cypermethrin
Spodoptera litura, Comparative Toxicogenomics Database, MeSH C017160

Effects on cell and tissue processes:
- [Piperonyl Butoxide results in increased response to insecticide] which results in increased susceptibility to cypermethrin, in Body Regions (PMID 26782704)
